Category: membrane associated progesterone
Organism: Homo sapiens
Source: OmniPath, functional category of intercellular communication
Parent category: receptor

Members (2):
1. PGRMC1, PGRMC2